Relations of Homo sapiens CSRP3 in Comparative Toxicogenomics Database, through Pathway Commons
This database curates links between chemicals and genes. Its gene-to-gene pairs are inferred by rule, often only because both genes are linked to the same chemical, so the cited papers may not show a direct effect.

CSRP3 has its expression controlled by PPARA [PMID 19710929].
CSRP3 is affected by Arsenic Trioxide [PMID 15725085]; CGP 52608 [PMID 28238834]; S-(1,2-dichlorovinyl)-L-cysteine [PMID 35811015]; aflatoxin B1 [PMID 27153756]; all-trans-retinoic acid [PMID 17045167]; benzo[a]pyrene [PMID 27901495]; bisphenol A [PMID 37567409]; disodium selenite [PMID 18175754]; doxorubicin [PMID 29803840]; lipopolysaccharide [PMID 35811015]; perfluorohexanesulfonic acid [PMID 25812627, 28558994]; perfluorooctanoic acid [PMID 25812627, 28558994]; pirinixic acid [PMID 19710929]; sunitinib [PMID 31533062]; triclosan [PMID 30510588]; valproic acid [PMID 29154799].
CSRP3 is in a complex with RORA.